fluoroacetate degradation

Source: MetaCyc pathway diagram

Processes:
1. fluoroacetate + H2O => glycolate + fluoride + H+
   catalysed by: fluoroacetate dehalogenase

Identifier: PWY-6646
